Pathway figure: Proposed model for the pathogenic role of the NLRP3 inflammasome signaling pathway in RA and its clinical implications as the therapeutic potential
Paper: The NLRP3 Inflammasome as a Pathogenic Player Showing Therapeutic Potential in Rheumatoid Arthritis and Its Comorbidities: A Narrative Review. Po-Ku Chen, et al. Int J Mol Sci. 2024 Jan;25(1). PMC10779699, F2
Text mining of the figure suggests these Homo sapiens genes: TNF, NLRP3, PTX3, GSDMD, MIAT, IL18BP

Caption: The proposed model for the pathogenic role of the NLRP3 inflammasome signaling pathway in RA and its clinical implications as the therapeutic potential. Several ligands that bind to TNFRs and TLRs can activate nuclear factor (NF)-κB. As a transcription factor, activated NF-κB can translocate into the nucleus and thereby activate the expression of NLRP3 and pro-IL-1β. As an endogenous ligand, anti-citrullinated peptide antibodies (ACPA) can promote NF-κB phosphorylation through binding to TNFRs and TLRs. In the second signal, extracellular ATP can bind to P2X7 and thereby lead to K+ efflux and extracellular Ca++ influx, which activate the NLRP3 inflammasome with the overproduction of the mature form of IL-1β and IL-18. The NLRP3 inflammasome activation also leads to the cleavage of gasdermin D, which promotes pyroptosis with the formation of pores in the cell membrane and the release of IL-1β and IL-18. ACPA can also activate the pannexin channel, resulting in ATP secretion and NLRP3 inflammation activation. In RA monocytes, complement C1q and pentaxin 3 (PTX3) synergistically activate the NLRP3 inflammasome and pyroptosis. Several compounds have been identified as inhibitors of the components of the NLRP3 inflammasome signaling pathway. MCC950, VX-765, osthole, and sulforaphane can inhibit the activation of the NLRP3 inflammasome. Tofacitinib, one JAKi, may restore the balance of γδTreg/γδT17 cells in RA by inhibiting the NLRP3 inflammasome. Disulfiram inhibits GSDMD and thereby blocks pyroptosis and the release of IL-1β and IL-18. Anakinra, an IL-1β receptor antagonist, blocks the effects of NLRP3 inflammasome downstream cytokine. Among natural products, both Baihu-Guizhi decoction (BHGZD) and celastrol can inhibit NLRP3 activation by blocking the NF-κB pathway. HCQ could inhibit Ca2+-activated K+ channels and then impair inflammasome activation. The microRNA-30a and miR-223 inhibit the expression of NLRP3 and inflammasome activation. Red arrows indicate activation of NLRP3 inflammasome. Block arrows trigger protein expression pathway. RA: rheumatoid arthritis; TNFα: tumor necrosis factor-α; TNFRs: TNFα receptors; TLRs: Toll-like receptors; ATP: adenosine triphosphate; PTX3: pentaxin 3; GSDMD: gasdermin D; IL: interleukin; ASCVD: atherosclerotic cardiovascular disease; OP: osteoporosis; ILD: interstitial lung disease
